# carF (Plasmanylethanolamine desaturase, Q9AE87), Myxococcus xanthus

Lipid metabolism enzyme curated in SwissLipids (SLP:000001974). Curated reactions: 1.

1. 1-O-(13-methyltetradecyl)-2-(13-methyltetradecanoyl)-sn-glycero-3-phosphoethanolamine + AH2 + O2 => 1-O-(1Z-13-methyltetradecenyl)-2-(13-methyltetradecanoyl)-sn-glycero-3-phosphoethanolamine + A + 2 H2O (RHEA:61973)